Relations of Homo sapiens Omega-Carboxy-trinor-leukotriene B4 in Recon X, through Pathway Commons
These relations were computed from reaction records, so a cited paper may support only one of the underlying steps.

Omega-Carboxy-trinor-leukotriene B4 reacts with coenzyme A(4-) [PMID 11673457].